Pathway figure: Synthetic pathway for preparation of TMC using hydroxyl groups protection approach by O-silylation according to Benediktsdóttir et al
Paper: Chitosan and Its Derivatives for Application in Mucoadhesive Drug Delivery Systems. Twana Mohammed M. Ways, et al. Polymers (Basel). 2018 Mar;10(3):267. PMC6414903, Figure 6

Caption: Synthetic pathway for preparation of TMC using hydroxyl groups protection approach by O-silylation according to Benediktsdóttir et al. [].
